Pyruvate metabolism in Cereibacter sphaeroides
Subsystem of Imam2011_RhodobacterSphaeroides_MetabolicNetwork (BioModels MODEL1106220000), a genome-scale metabolic model of Cereibacter sphaeroides. It holds 18 reactions and 23 genes.

- EnzymeN6-(dihydrolipoyl)lysine + NAD <=> EnzymeN6-(lipoyl)lysine + NADH + H in the cytosol. dihydrolipoamide dehydrogenase, encoded by RSP_2968 or RSP_0962.
- Dihydrolipoylprotein + NAD <=> Lipoylprotein + NADH + H in the cytosol. dihydrolipoamide dehydrogenase, encoded by RSP_2968 or RSP_0962.
- ATP + Holo-[carboxylase] + HCO3- <=> ADP + Orthophosphate + Carboxybiotin-carboxyl-carrierprotein + H in the cytosol. acetyl-CoA carboxylase biotin, encoded by RSP_0191.
- (R)-S-Lactoylglutathione <=> Glutathione + Methylglyoxal in the cytosol. lactoylglutathione lyase, encoded by RSP_3237 or RSP_0392.
- Methylglyoxal + NAD + H2O <=> Pyruvate + NADH + 2 H in the cytosol. aldehyde dehydrogenase, encoded by RSP_2372.
- ATP + Pyruvate + HCO3- => ADP + Orthophosphate + Oxaloacetate + H in the cytosol. pyruvate carboxylase, encoded by RSP_2090.
- ATP + Oxaloacetate => ADP + Phosphoenolpyruvate + CO2 in the cytosol. phosphoenolpyruvate carboxykinase, encoded by RSP_1680.
- (S)-Lactate + FMN + H <=> Pyruvate + ReducedFMN in the cytosol. lactate dehydrogenase, encoded by RSP_0829.
- (R)-Lactate + NAD <=> Pyruvate + NADH + H in the cytosol. D-lactate dehydrogenase, encoded by RSP_0407.
- ATP + Pyruvate + Orthophosphate => AMP + Phosphoenolpyruvate + Diphosphate + H in the cytosol. pyruvate phosphate dikinase, encoded by RSP_1859.
- (R)-S-Lactoylglutathione + H2O => Glutathione + (R)-Lactate + H in the cytosol. putative hydroxyacylglutathione hydrolase (glyoxalase II) (GLX II) protein, encoded by RSP_2294 or RSP_0204.
- (S)-Malate + NADP => Pyruvate + CO2 + NADPH in the cytosol. malic enzyme, encoded by RSP_1217 or RSP_1593.
- (2S)-2-Isopropylmalate + CoA + H <=> Acetyl-CoA + 3-Methyl-2-oxobutanoicacid + H2O in the cytosol. isopropylmalate/homocitrate synthase, encoded by RSP_4159 or RSP_2330 or RSP_2723.
- Acetyl-CoA + Orthophosphate <=> CoA + Acetylphosphate in the cytosol. phosphotransacetylase, encoded by RSP_4009 or RSP_1255.
- Acetyl-CoA + H2O => CoA + Acetate + H in the cytosol. acetyl-CoA hydrolase/transferase family protein, encoded by RSP_0029.
- ATP + Acetate + CoA => AMP + Diphosphate + Acetyl-CoA in the cytosol. acetyl-coenzyme A synthetase, encoded by RSP_0579.
- ATP + Acetate => ADP + Acetylphosphate in the cytosol. acetate kinase, encoded by RSP_1254.
- (S)-Lactaldehyde + NAD + H2O <=> (S)-Lactate + NADH + 2 H in the cytosol. aldehyde dehydrogenase, encoded by RSP_2372.

Genes: RSP_1680, RSP_2090, RSP_0579, RSP_2968, RSP_0962, RSP_1254, RSP_4009, RSP_1255, RSP_0191, RSP_0029, RSP_0829, RSP_0407, RSP_3237, RSP_0392, RSP_2294, RSP_0204, RSP_1217, RSP_1593, RSP_1859, RSP_4159, RSP_2330, RSP_2723, RSP_2372